Candidate Homo sapiens genes, from OCR of the figure and alias matching: MTOR, ULK1, ATG12, ATG10, ATG5, ATG7, ATG3

Caption: Autophagy is initiated by the formation of a double-membrane structure known as the phagophore, which sequesters cytoplasmic components for degradation. This process requires the ULK1 complex, which is regulated by the mTOR pathway. Under nutrient-rich conditions, active mTOR suppresses autophagy by inhibiting the ULK1 complex. However, during stress or nutrient deprivation, mTOR inhibition activates the ULK1 complex, triggering autophagy. The phagophore then expands and captures cytoplasmic components, forming an autophagosome. Autophagosome fuses with lysosomes to form autolysosomes, where degradation occurs. Autophagy is coordinated by various proteins, including the ATG family, Beclin-1, and LC3, which facilitate phagophore formation, elongation, and autophagosome maturation
Paper: Insights on the crosstalk among different cell death mechanisms. Georgette Eskander, et al. Cell Death Discov. 2025;11(NA). PMC11811070, F2
Pathway figure: Molecular mechanism of autophagy
